Pathway figure: Plant small peptides (SPs) mediate nutritional deficiency responses (A) Signaling pathways mediated by CEP and CLE peptides in response to N deficiency
Paper: Decoding small peptides: Regulators of plant growth and stress resilience. Fei Xiao, et al. J Integr Plant Biol. 2025 Mar 10;67(3). PMC11951405, F7
Possible Homo sapiens genes, matched automatically to the figure's text: SEMA6A, CNTRL, CDC42EP1, EIF2B5, RTRAF, ERVW-4, TF, DYNLL1

Caption: Plant small peptides (SPs) mediate nutritional deficiency responses (A) Signaling pathways mediated by CEP and CLE peptides in response to N deficiency. Under N‐deficient conditions, root‐derived CEP1 peptides are transported via the xylem to shoots, where they bind to XIP1/CEPR1 and CEPR2 receptors, initiating a descending signal that induces CEPD1 and CEPD2 polypeptides (glutaredoxin family). These CEPD peptides travel through the phloem back to roots, upregulating NRT2.1 and NRT1.5 to enhance nitrogen uptake. Concurrently, N starvation upregulates CLE peptides (CLE1/3/4/5/7) in root pericycle cells. These CLE peptides bind to CLAVATA1‐like receptors, inhibiting LR development. Additionally, N deficiency induces CLE2 expression in roots, with CLE2 peptides translocating to leaves to facilitate sucrose transport to roots, promoting primary root growth and further N uptake. Together, these pathways modulate N acquisition and root architecture for adaptation to N‐deficient conditions. (B‐C) Signaling pathways mediated by CLE and RGF peptides in response to Pi deficiency. CLE14 binds to CLV2 and PEPR2 receptors, suppressing transcription factors such as SCR, SHR, and WOX5, which subsequently affects the PIN/auxin signaling pathway, thereby aiding plant adaptation to low Pi conditions (B). RGF1 and RGF2 play crucial roles in regulating root hair growth under Pi deficiency. Upon perception by LRR‐RLK receptors, RGF2 promotes both vertical and radial root growth, while RGF1 inhibits radial growth, enhancing inorganic Pi absorption (C). CEPD, CEP downstream polypeptides; NRT, nitrate transporter; XIP1, Xylem Intermixed with Phloem 1; CEPR1/2, CEP Receptor 1/2; SCR, SCARECROW; SHR, SHORT‐ROOT; WOX5, WUSCHEL‐RELATED HOMEOBOX 5; PIN, PIN‐FORMED proteins (auxin transporters)
